MNXR151295: reaction in the MetaNetX namespace

Reaction: 3-deoxycapsidiol (MNXM10002) + a reduced flavin (MNXM728238) + O2 (MNXM735438) = an oxidized flavin (MNXM729100) + capsidiol (MNXM733415) + H2O (WATER)
Not balanced or not checked.

The same reaction in each source database:
- MetaCyc RXN-4803: 3-deoxycapsidiol + dioxygen + a reduced [NADPH-hemoprotein reductase] => capsidiol + H2O + an oxidized [NADPH-hemoprotein reductase]
